Organism: Homo sapiens

Receptors in cell-cell communication lists:
NCR2 (Natural cytotoxicity triggering receptor 2): listed by ConnectomeDB2025, LIANA consensus, connectomeDB2020; secreted ligand; PMID 22021614

Ligand: PCNA
Protein name: DNA sliding clamp PCNA